Muscle contraction

Organism: Homo sapiens
Source: Reactome R-HSA-397014

Child pathways:
- Cardiac conduction
- Smooth Muscle Contraction
- Striated Muscle Contraction

In this module, the processes by which calcium binding triggers actin - myosin interactions and force generation in smooth and striated muscle tissues are annotated.
Cardiac conduction, also covered here, depends on coordinated action potentials that spread through tightly coupled cardiac cells to ensure the normal sequence of atrial and ventricular contraction and to allow rapid responses to changes in autonomic tone. The ventricular myocyte action potential consists of five phases: a K⁺-determined resting membrane potential (phase 4), rapid Na⁺-dependent depolarization (phase 0), brief initial repolarization due to outward ion currents (phase 1), a plateau sustained by balanced Ca²⁺ influx and K⁺ efflux that supports contraction (phase 2), and K⁺-mediated repolarization back to the resting potential (phase 3).

Members (sub-pathways included) (198): ABCC9, ACTN2, ACTN3, AHCYL1, AKAP9, ALDH2, ANXA1, ANXA2, ANXA6, ASPH, ATP1A1, ATP1A2, ATP1A3, ATP1A4, ATP1B1, ATP1B2, ATP1B3, ATP2A1, ATP2A2, ATP2A3, ATP2B1, ATP2B2, ATP2B3, ATP2B4, CACNA1C, CACNA1G, CACNA1H, CACNA1I, CACNA2D2, CACNB1, CACNB2, CACNG4, CACNG6, CACNG7, CACNG8, CALD1, CALM1, CAMK2A, CAMK2B, CAMK2D, CAMK2G, CAV3, CES1, CLIC2, CORIN, DES, DMD, DMPK, DYSF, FGF11, FGF12, FGF13, FGF14, FKBP1B, FXYD1, FXYD2, FXYD3, FXYD4, FXYD6, FXYD7, GATA4, GUCY1A1, GUCY1A2, GUCY1B1, GUCY1B2, HIPK1, HIPK2, ITGA1, ITGB5, ITPR1, ITPR2, ITPR3, KAT2B, KCNA5, KCND1, KCND2, KCND3, KCNE1, KCNE2, KCNE3, KCNE4, KCNE5, KCNH2, KCNIP1, KCNIP2, KCNIP3, KCNIP4, KCNJ11, KCNJ12, KCNJ14, KCNJ2, KCNJ4, KCNK1, KCNK10, KCNK12, KCNK13, KCNK15, KCNK16, KCNK17, KCNK18, KCNK2, KCNK3, KCNK4, KCNK5, KCNK6, KCNK7, KCNK9, KCNQ1, LMOD1, MME, MYBPC1, MYBPC2, MYBPC3, MYH11, MYH3, MYH6, MYH8, MYL1, MYL10, MYL11, MYL12A, MYL12B, MYL2, MYL3, MYL4, MYL5, MYL6, MYL6B, MYL7, MYL9, MYLK, NEB, NKX2-5, NOS1, NPPA, NPPC, NPR1, NPR2, ORAI1, ORAI2, PAK1, PAK2, PDE5A, PLN, PRKACA, PXN, RANGRF, RYR1, RYR2, RYR3, SCN10A, SCN11A, SCN1A, SCN1B, SCN2A, SCN2B, SCN3A, SCN3B, SCN4A, SCN4B, SCN5A, SCN7A, SCN8A, SCN9A, SLC8A1, SLC8A2, SLC8A3, SLN, SORBS1, SORBS3, SRI, STIM1, TBX5, TCAP, TLN1, TMOD1, TMOD2, TMOD3, TMOD4, TNNC1, TNNC2, TNNI1, TNNI2, TNNI3, TNNT1, TNNT2, TNNT3, TPM1, TPM2, TPM3, TPM4, TRDN, TRIM72, TRPC1, TTN, VCL, VIM, WWTR1